aprocitentan
Type: synthetic organic, approved drug

Targets:
ETA receptor [EDNRA] (antagonist; pIC50 8.5; human; PMID 18780830)
ETA receptor [EDNRA] (antagonist; pA2 6.7; human; PMID 18780830)
ETB receptor [EDNRB] (antagonist; pIC50 6.0; human; PMID 18780830)
ETB receptor [EDNRB] (antagonist; pA2 5.5; human; PMID 18780830)